class a rhodopsin lipid leukotriene
Organism: Homo sapiens
Source: GPCRdb, functional category of intercellular communication
Parent category: receptor

Members (5):
- CYSLTR1, CYSLTR2, LTB4R, LTB4R2, OXER1